RIMBP3C (Homo sapiens): relations recorded in Comparative Toxicogenomics Database

RIMBP3C is affected by N(alpha)-methyl-L-tryptophan [PMID 31054353]; S-(1,2-dichlorovinyl)-L-cysteine [PMID 35811015]; doxorubicin [PMID 29803840]; lipopolysaccharide [PMID 35811015]; sodium arsenite [PMID 34032870]; valproic acid [PMID 29154799].